Category: Heat shock 70kDa proteins
Organism: Homo sapiens
Source: HGNC, mainclass

Members (17):
HSPA12A, HSPA12B, HSPA13, HSPA14, HSPA1A, HSPA1B, HSPA1L, HSPA2, HSPA4, HSPA4L, HSPA5, HSPA6, HSPA7, HSPA8, HSPA9, HSPH1, HYOU1